# Lactitol
KEGG drug group DG00074

Members:
D08266  Lactitol (NF/INN)
D02039  Lactitol hydrate (JAN)  <JP>

Comment:
ATC code: A06AD12
